7 reactions in ModelSEED biochemistry, ordered through shared intermediates.

1. R08163 (rxn09456): H2O + Octadecanoyl-ACP <=> ocdca + ACP. EC 3.1.2.14
2. acyl-coenzyme A ligase (rxn09449): ATP + CoA + ocdca <=> PPi + AMP + strcoa. EC 6.2.1.3; dG'0 -3.2 +/- 1.6 kcal/mol (dGPredictor)
3. 3-oxo-stearoyl-[acyl-carrier protein] synthase (rxn25716): 2 H+ + Malonyl-CoA + Palmitoyl-ACP <=> CoA + CO2 + 3-Oxostearoyl-[acp]. EC 2.3.1.41
4. 3-oxo-stearoyl-[acyl-carrier protein] reductase (rxn25718): NADP + R-3-hydroxystearoyl-ACPs <=> NADPH + H+ + 3-Oxostearoyl-[acp]. EC 1.1.1.100
5. 3-hydroxystearoyl-[acyl-carrier protein] dehydratase (rxn25719): R-3-hydroxystearoyl-ACPs <=> H2O + (2E)-Octadecenoyl-[acp]. EC 4.2.1.59
6. R07765 (rxn07579): NADH + (2E)-Octadecenoyl-[acp] <=> NAD + Stearoyl-[acyl-carrier protein]. EC 1.3.1.-, 1.3.1.9
7. rxn11700 (rxn11700): H2O + Stearoyl-[acyl-carrier protein] <=> ocdca + ACP. EC 3.1.2.14

These steps belong to the MetaCyc pathway stearate biosynthesis II (bacteria and plants).
Classes: Stearate Biosynthesis; Fatty Acid Biosynthesis; Fatty Acid and Lipid Biosynthesis
Contained in: superpathway of fatty acid biosynthesis II (plant); superpathway of mycolate biosynthesis